Reaction: 2-[(L-alanin-3-ylcarbamoyl)methyl]-2-hydroxybutanedioate carboxy-lyase (2-[(2-aminoethylcarbamoyl)methyl]-2-hydroxybutanedioate-forming)
KEGG reaction R12309

[Equation]
2-[(L-Alanin-3-ylcarbamoyl)methyl]-2-hydroxybutanedioate <=> 2-[(2-Aminoethylcarbamoyl)methyl]-2-hydroxybutanedioate + CO2

[Compounds]
CO2 (C00011, CO2)
2-[(L-Alanin-3-ylcarbamoyl)methyl]-2-hydroxybutanedioate (C22072, C9H14N2O8)
2-[(2-Aminoethylcarbamoyl)methyl]-2-hydroxybutanedioate (C22073, C8H14N2O6)

[Pathways]
Biosynthesis of various siderophores (map00975)
Metabolic pathways (map01100)
Biosynthesis of secondary metabolites (map01110)

[Modules]
Staphyloferrin B biosynthesis, L-serine => staphyloferrin B (M00875)

[Enzymes]
2-[(L-alanin-3-ylcarbamoyl)methyl]-2-hydroxybutanedioate decarboxylase (EC 4.1.1.117)

[Orthologs]
2-[(L-alanin-3-ylcarbamoyl)methyl]-2-hydroxybutanedioate decarboxylase (sbnH, K23373)
